MNXR132154: succinic semialdehyde reductase

Reaction: Unknown + NADP(+) = Trans, trans-muconaldehyde + NADPH
Not balanced or not checked.
Compounds:
- Unknown (MNXM1104963; sabiorkM:7)
- NADP(+) (MNXM5; chebi:58349), C21H25N7O17P3, charge -3, SMILES NC(=O)C1=CC=C[N+]([C@@H]2O[C@H](COP(=O)([O-])OP(=O)([O-])OC[C@H]3O[C@@H](N4C=NC5=C4N=CN=C5N)[C@H](OP(=O)([O-])[O-])[C@@H]3O)[C@@H](O)[C@H]2O)=C1
- Trans, trans-muconaldehyde (MNXM169257; sabiorkM:29017), C6H6O2, charge 0, SMILES O=CC=CC=CC=O
- NADPH (MNXM738702; chebi:57783), C21H26N7O17P3, charge -4, SMILES NC(=O)C1=CN([C@@H]2O[C@H](COP(=O)([O-])OP(=O)([O-])OC[C@H]3O[C@@H](N4C=NC5=C4N=CN=C5N)[C@H](OP(=O)([O-])[O-])[C@@H]3O)[C@@H](O)[C@H]2O)C=CC1
EC numbers: 1.1.1.n11 (succinic semialdehyde reductase)

The same reaction in each source database:
- SABIO-RK 13584: H+ + NADPH + Trans, trans-muconaldehyde = Unknown + NADP+
